human-GAS8-cilium
Organism: Homo sapiens
Type: Gene Ontology causal activity model

Activities:
1. activity of DRC4 [mutant phenotype: PMID 26387594]
   occurs in: axoneme (part of motile cilium) [PMID 26387594]
   part of: protein localization to cilium (part of protein-containing complex assembly (part of cilium organization; occurs in axoneme); occurs in motile cilium; transports or maintains localisation of DRC3; ends in axoneme (part of motile cilium)) [PMID 26387594]

2. activity of CCDC39 [author statement supported by traceable reference: PMID 26387594]
   occurs in: axoneme (part of motile cilium) [PMID 26387594]
   part of: protein localization to cilium (part of cilium organization; occurs in motile cilium; ends in axoneme (part of motile cilium)) [PMID 26387594]

3. activity of CCDC40 [author statement supported by traceable reference, sequence orthology: GO_REF:0000008, PMID 26387594]
   occurs in: axoneme (part of motile cilium) [PMID 26387594]
   part of: protein localization to cilium (part of cilium organization; occurs in motile cilium; ends in axoneme (part of motile cilium)) [GO_REF:0000008, PMID 26387594]

4. cilium organization
   is causally upstream of cilium movement [curator inference: PMID 26387594]

Gene products: CCDC39, CCDC40, DRC3, DRC4